MNXR96084: Aspartate-glutamate mitochondrial shuttle

Reaction: PMF [side 1] + L-aspartate [side 2] + L-glutamate [side 1] = PMF [side 2] + L-aspartate [side 1] + L-glutamate [side 2]
Mass and charge balanced. Transport between compartments.

The same reaction in each source database:
- BiGG ASPGLUm (Aspartate-glutamate mitochondrial shuttle): L-Aspartate [cytosol] + L-Glutamate [mitochondrion] + H+ [mitochondrion] = L-Glutamate [cytosol] + H+ [cytosol] + L-Aspartate [mitochondrion]
- Rhea 70783: L-aspartate(in) + L-glutamate(out) + H(+)(out) = L-aspartate(out) + L-glutamate(in) + H(+)(in)
- VMH ASPGLUm: h [cytosol] + L-glutamate [cytosol] + L-aspartate [mitochondrion] => h [mitochondrion] + L-glutamate [mitochondrion] + L-aspartate [cytosol]
